Possible Homo sapiens genes, matched automatically to the figure's text: EGFR, IFNK, IFNG, IFNGR1, IFNGR2, IFNAR1, IFNAR2, JAK1, TYK2, JAK2, CGAS, TBK1, IRF9, IRF3, IRF7, IRF1, STAT1

Caption: Interferon signaling in HPV-containing keratinocytes. Pathogen detection proteins such as TLRs or cytoplasmic nucleic acid sensors detect the presence of viral infection and trigger the activation of IRF and NFκB signaling pathways. Type I IFNs are produced and bind in an autocrine or paracrine manner to IFNAR1/2, which activates the JAK/STAT1/2 pathway and induces ISGs. Type II IFN (IFNγ) binds to the IFN gamma receptor (IFNGR) to activate JAK/STAT1 pathway and induce a distinct set of genes. For reviews, see,. EGFR inhibits IFN in part through suppressing IRF1. Unknown signals induce IFNκ expression in an IRF1 dependent manner. Targets of HPV oncogenes are shown. Color scheme in online version similar to . NFκB BS: NFκB binding site; IRF-E: IRF1 element; GAS: gamma activation site.
Paper: The Interaction between Human Papillomaviruses and the Stromal Microenvironment. Brittany Woodby, et al. Prog Mol Biol Transl Sci. ;144:169-238. PMC5727914, F5
Pathway figure: Interferon signaling in HPV-containing keratinocytes
